protein N-glycosylation processing of mannoproteins (cis-Golgi, yeast)

Organism: Saccharomyces cerevisiae S288C
Source: YeastCyc 27.5

Reaction steps:
1. GDP-α-D-mannose + Man8(GlcNAc)2-[protein] (isomer 8A1,2,3B1,3) => Man9GlcNAc2-[protein]  (isomer 9A1,2,3,4B1,3) + GDP + H+ (EC 2.4.1.232; 2.4.1.232-RXN)
   enzyme: initiation-specific α-1,6-mannosyltransferase, encoded by OCH1 (YGL038C); cofactors: Mn2+; evidence: experimental, PMID 1628616, 17042779
2. 10 GDP-α-D-mannose + Man9GlcNAc2-[protein]  (isomer 9A1,2,3,4B1,3) => [α-D-Man-(1→6)]10-(Man9GlcNAc2-[protein] + 10 GDP + 10 H+ (EC 2.4.1; RXN-22687)
   enzyme: mannan polymerase I, gene not recorded (protein CPX-1672); cofactors: Mn2+; evidence: experimental, PMID 19249370
3. 45 GDP-α-D-mannose + [α-D-Man-(1→6)]10-(Man9GlcNAc2-[protein] => [α-D-Man-(1→6)]60-(Man9GlcNAc2-[protein] + 45 GDP + 45 H+ (EC 2.4.1; RXN-22688)
   enzyme: mannan polymerase II, gene not recorded (protein CPX-1839); cofactors: Mn2+; evidence: experimental, PMID 9430634
4. n GDP-α-D-mannose + [α-D-Man-(1→6)]60-(Man9GlcNAc2-[protein] => {[alpha-D-Man-(1->2)]-alpha-D-Man-(1->6)}60-(Man9GlcNAc2-[protein] + n GDP + n H+ (EC 2.4.1; RXN-22689)
   enzyme: mannan side-chain α-1,2-mannosyltransferase I, encoded by MNN2 (YBR015C); evidence: experimental, PMID 9756928
5. n GDP-α-D-mannose + {[alpha-D-Man-(1->2)]-alpha-D-Man-(1->6)}60-(Man9GlcNAc2-[protein] => {[alpha-D-Man-(1->2)-alpha-D-Man-(1->2)]-alpha-D-Man-(1->6)}60-(Man9GlcNAc2-[protein] + n GDP + n H+ (EC 2.4.1; RXN-22690)
   enzyme: mannan side-chain α-1,2-mannosyltransferase II, encoded by MNN5 (YJL186W); evidence: experimental, PMID 9756928
6. GDP-α-D-mannose + n {[alpha-D-Man-(1->2)-alpha-D-Man-(1->2)]-alpha-D-Man-(1->6)}60-(Man9GlcNAc2-[protein] => phosphorylated {[alpha-D-Man-(1->2)-alpha-D-Man-(1->2)]-alpha-D-Man-(1->6)}60-(Man9GlcNAc2-[protein] + n GMP + n H+ (EC 2.4.1; RXN-22693)
   enzyme: mannosylphosphate transferase, encoded by YJR061W; evidence: experimental, PMID 28101612
   enzyme: mannosylphosphate transferase, gene not recorded; evidence: experimental, PMID 9218445
7. n GDP-α-D-mannose + phosphorylated {[alpha-D-Man-(1->2)-alpha-D-Man-(1->2)]-alpha-D-Man-(1->6)}60-(Man9GlcNAc2-[protein] => N-glycosylated mannoprotein (yeast) + n GDP + n H+ (EC 2.4.1; RXN-22691)
   enzyme: mannan side-chain α-1,3-mannosyltransferase, encoded by MNN1 (YER001W); evidence: experimental, PMID 199792

Genes (5): OCH1, MNN2, MNN5, MNN14, MNN1

Identifier: PWY-8323
Synonyms: yeast mannan biosynthesis
Pathway class: Protein Glycosylation
Linked pathways: Man8(GlcNAc)2-[protein] (isomer 8A1,2,3B1,3) -> protein N-glycosylation (yeast) processing in the ER
